Pathway: L-fucose metabolism
Organism: Actinobacillus pleuropneumoniae serotype 5b (strain L20)

Class: Carbohydrate metabolism

Member: L-fucose mutarotase, gene fucU (APL_1686), UniProt A3N2Y4, EC 5.1.3.29
  alpha-L-fucose = beta-L-fucose [RHEA:25580]
  Location: Cytoplasm
  Evidence for the pathway: by sequence model
